Pathway figure: Semaphorins and their receptors in C
Paper: Semaphorin signaling in morphogenesis: found in translation. Andrew D. Chisholm. Genes Dev. 2008 Apr 15;22(8):955-959. PMC2732391, F1
Candidate Caenorhabditis elegans genes, from OCR of the figure and alias matching: smp-1, plx-1, smp-2, mab-20, plx-2, pix-1, gcn-1, pek-1

Caption: (A) Semaphorins and their receptors in C. elegans. Two class I semaphorins, SMP-1 and SMP-2, function partly redundantly in PLX-1 plexin signaling. The secreted class 2 semaphorin MAB-20 binds PLX-2 (); however, genetic data indicate PLX-2 must act in concert with other receptors. (B) Positioning of ray cells in the male tail epithelium. Schematic diagram of part of the lateral male tail, anterior to the left and dorsal up. Epidermal cells are in orange, and the ray cell group cells (two neurons and a structural cell) are blue. In the wild type, ray groups 1 and 2 form next to each other in the lateral epidermis; ray 1’s posterior position is dependent on attractive semaphorin signaling from the hook (green). Ray group 1 normally clusters at the junction between R1.p and R2.p (which later fuse). In animals lacking the semaphorin signal, the R1.p cell is smaller; as a consequence, the ray 1 cell group is separated from ray 2. A more anatomically correct view of ray formation is given at http://www.wormatlas.org. (C) Signaling from PLX-1 activates translation via eIF2α. PLX-1 reduces the level of phospho-eIF2α by an unknown signaling pathway. GCN-1 and PEK-1 together increase phospho-eIF2α, either indirectly or directly.
